Pathway figure: BTLA-associated signaling pathways (stimulatory/inhibitory) regulate the outcomes of HBV-ACLF, liver graft tolerance/rejection, liver cirrhosis and hepatocellular carcinoma
Paper: BTLA/HVEM Signaling: Milestones in Research and Role in Chronic Hepatitis B Virus Infection. Xueping Yu, et al. Front Immunol. 2019;10:617. PMC6449624, Figure 2
Candidate Homo sapiens genes, from OCR of the figure and alias matching: CD160, BTLA, GRB2, NDUFA13

Caption: BTLA-associated signaling pathways (stimulatory/inhibitory) regulate the outcomes of HBV-ACLF, liver graft tolerance/rejection, liver cirrhosis and hepatocellular carcinoma. The “?” indicates that the role of the Grb-2 pathway in T-cell-related immune diseases requires further validation and has not been fully characterized yet. HBsAg, Hepatitis B antigen; TCR, T-cell receptor; MCH, major histocompatibility complex.
